Mst1r (macrophage stimulating 1 receptor (c-met-related tyrosine kinase))
Mus musculus, PhosphoSitePlus kinase-substrate dataset

Notation: residue and position, then seven residues on each side, with modifiable residues in lower case

Substrates (1):
- Mst1r (macrophage stimulating 1 receptor (c-met-related tyrosine kinase)): Y1294 EYCPDSLyHVMLRCW in PK_Tyr_Ser-Thr (in vivo); Y1265 LTRGAPPyPHIDPFD in PK_Tyr_Ser-Thr (in vivo); Y1175 QVACGMEyLAEQKFV in PK_Tyr_Ser-Thr (in vivo)
